increase oxidation of the di-copper moiety of the hemocyanin active site leads to Decreased, oxygen binding capacity by hemocyanin
Key event relationship 2799, AOP-Wiki
Upstream event: increase oxidation of the di-copper moiety of the hemocyanin active site
Downstream event: Decreased, oxygen binding capacity by hemocyanin

Part of:
- Energy deposition from internalized Ra-226 decay lower oxygen binding capacity of hemocyanin (AOP 473)